# MAPK signaling pathway
Organism: Homo sapiens
Source: CPAD, pathway category

Members (189):
- ACKR3, ADAMTS6, ADGRE5, ALOX12, ANGPT2, ANGPTL2, ANGPTL3, ANXA1, ANXA2, ARL6IP5, BCKDK, BCL2, BDKRB1, BDKRB2, BEX2, BIRC7, BMP4, BMP6, BRAF, BSG, CA12, CAB39, CAMP, CARD10, CASC2, CCDC134, CCL20, CCL21, CCN1, CCN2, CCR10, CCR6, CCR7, CDK5R1, CDKN2A, CIAPIN1, CLIC1, CLU, CNDP2, CXCL12, CXCR4, CYLD, DDIAS, DGKA, DNAJB6, EGF, EGFR, ELL3, ERBB2, F2RL1
- FAM83D, FGF16, FGF2, FGFR1, FLNA, FLT1, FMR1, FZD10, GAB2, GLI1, GPC3, HGF, HLA-G, HMGB1, HMOX1, HNRNPA2B1, HOXB7, HPCAL1, HSPA4, IFNA13, IFNL2, IGFBP2, IL13, IL13RA2, IL17RB, IL18, IL1B, IL33, IL4, IQGAP1, IRF4, ITGAV, KCTD12, KIF15, KISS1, LEP, LGALS1, LGI1, LILRB2, LRIG1, LTF, MAGI1, MAP3K14, MECP2, MET, MIF, MST1R, MYC, MYCN, MYH9
- MYLK, NASP, NDRG2, NEBL, NELL1, NFATC1, NKX2-8, NMI, NNMT, NOB1, NOTCH1, NPY1R, NTN1, NTS, OTX1, P2RY2, PAK4, PBX3, PEBP1, PHB1, PIWIL2, PLAAT3, PPARG, PPME1, PRKCA, PRKCD, PRKD1, PRKG1, PROM1, PRPF19, PSPN, PTAFR, PTPRK, RAB17, RAP2B, RASAL2, RASSF10, REG1A, REG4, RHOA, RICTOR, RNF181, RNF7, RPSA, S100A7, S100A9, SHH, SIAH1, SIRT6, SLC12A4
- SLC34A2, SMAD4, SNAI1, SNCG, SOX2, SOX9, SPAG9, SPINK1, SPP1, SPRY2, STC1, STK26, TACSTD2, TGFA, TGFB1, TGM2, TIMP2, TLE4, TLN1, TLR4, TNFRSF8, TNFSF10, TNFSF11, TP53INP1, TRPM7, TSG101, TSPAN8, TSPAN9, TTR, UBE2C, UCHL1, USO1, VAV3, VEGFA, WASL, YAP1, YBX1, ZFX, ZNF331